Relations of Homo sapiens 1-acyl-sn-glycerol in HumanCyc, through Pathway Commons
The pairs below are inferred automatically from reactions and complexes. Any citations are for those, not for the pair itself.

1-acyl-sn-glycerol is used to produce fatty acid; glycerol.